Inhibition of Cellular and Animal Inflammatory Disease Models by NFKB Inhibitor DHMEQ
Inhibition of Cellular and Animal Inflammatory Disease Models by NF-κB Inhibitor DHMEQ. Jun Ma, et al. Cells. 2021 Sep;10(9):2271. PMC8466912, F3

Signaling pathway for NF-κB activation and inhibition by DHMEQ.

Text mining of the figure suggests these Homo sapiens genes: TLR2, TRAF6, IL1B, TRAF2
